Pathway figure: Schematic showing the proposed dynamic changes in the localization of LHCGR, DENND1A.V2, and RAB5B in various cellular compartments
Paper: Colocalization of Polycystic Ovary Syndrome Candidate Gene Products in Theca Cells Suggests Novel Signaling Pathways. Rewa Kulkarni, et al. J Endocr Soc. 2019 Dec 1;3(12):2204-2223. PMC6839531, F11
Automatic matches of the figure's words to Homo sapiens gene names (unchecked): LHCGR, RAB5B, CYP11A1, CYP17A1

Caption: Schematic showing the proposed dynamic changes in the localization of LHCGR, DENND1A.V2, and RAB5B in various cellular compartments. LH/hCG binding to the LH receptor (LHCGR), or forskolin stimulation (F), is predicted to promote the interaction between the guanine nucleotide exchange factor DENND1A.V2, in clathrin-coated pits, with the GTPase RAB5B. LHCGR, DENND1A.V2, and RAB5B move into early endocytic vesicles. LHCGR is subsequently recycled to the plasma membrane from the endocytic vesicles. Some LHCGR, DENND1A.V2, and RAB5B move to the Golgi, and some DENND1A.V2 and RAB5B, but not LHCGR, enter into the nucleus, where they could participate in regulating transcription of CY17A1 and CYP11A1, along with the cAMP signaling pathway, augmenting androgen production.
